Reaction: 3-oxo-2-(cis-2'-pentenyl)-cyclopentane-1-(3R-hydroxybutanoyl)-CoA + 4 H(+) = trans-2-Enoyl-OPC4-CoA + H2O
Mass and charge balanced.
Compounds:
- 3-oxo-2-(cis-2'-pentenyl)-cyclopentane-1-(3R-hydroxybutanoyl)-CoA (MNXM1106937; metacycM:CPD-11527), C35H52N7O19P3S, charge -4, SMILES CC/C=C\C[C@@H]1C(=O)CC[C@@H]1C[C@H](O)CC(=O)SCCNC(=O)CCNC(=O)[C@H](O)C(C)(C)COP(=O)([O-])OP(=O)([O-])OC[C@H]1O[C@@H](N2C=NC3=C2N=CN=C3N)[C@H](O)[C@@H]1OP(=O)([O-])[O-]
- H(+) (MNXM1; mnx:PROTON), H, charge 1, SMILES [H+]
- trans-2-Enoyl-OPC4-CoA (MNXM1363918; keggC:C16336), C35H54N7O18P3S, charge 0, SMILES CC/C=C\C[C@@H]1C(=O)CC[C@@H]1C/C=C/C(=O)SCCNC(=O)CCNC(=O)[C@H](O)C(C)(C)COP(=O)(O)OP(=O)(O)OC[C@H]1O[C@@H](N2C=NC3=C2N=CN=C3N)[C@H](O)[C@@H]1OP(=O)(O)O
- H2O (WATER; mnx:WATER), H2O, charge 0, SMILES [H]O[H]

The same reaction in each source database:
- MetaCyc: 3-oxo-2-(cis-2'-pentenyl)-cyclopentane-1-(3R-hydroxybutanoyl)-CoA <= 3-oxo-2-(cis-2'-pentenyl)-cyclopentane-1-(E-buta-2-enoyl)-CoA + H2O
- ModelSEED: OPC4-3-hydroxyacyl-CoA = H2O + OPC4-trans-2-enoyl-CoA

Names: RXN-10705.c; RXN-10705.r; enoyl-CoA hydratase
EC numbers: 4.2.1; 4.2.1.17 (enoyl-CoA hydratase)
Source identifiers: MetaCyc RXN-10705, ModelSEED rxn21068, ModelSEED rxn37699
MetaNetX MNXR191309
